homogentisate 1,2-dioxygenase homogentisicase (hmgA, PA2009)

Organism: Pseudomonas aeruginosa PAO1
Location: Unknown
General function: L-phenylalanine catabolic process
Specific function: homogentisate 1,2-dioxygenase activity

Gene Ontology
Function: homogentisate 1,2-dioxygenase activity
Process: L-phenylalanine catabolic process